MNXR177840: trans-methoxy-C60-meroacyl-[acp] synthetase

Reaction: a trans-methoxy-C60-meroacyl-adenylate + ADP + ACP + phosphate = a 18-trans-cyclopropyl-37-methoxy-20,38-dimethyl-C60-meroacyl-[acp] + ATP
Not balanced or not checked.
Compounds:
- a trans-methoxy-C60-meroacyl-adenylate (MNXM11197; metacycM:CPD1G-252), C70H129N5O9P, charge -1, SMILES CCCCCCCCCCCCCCCCCCC(C)C(CCCCCCCCCCCCCCCC(C)C1CC1CCCCCCCCCCCCCCCCCC(=O)OP(=O)([O-])OC[C@H]1O[C@@H](N2C=NC3=C(N)N=CN=C32)[C@H](O)[C@@H]1O)OC
- ADP (MNXM40333; chebi:456216), C10H12N5O10P2, charge -3, SMILES NC1=NC=NC2=C1N=CN2[C@@H]1O[C@H](COP(=O)([O-])OP(=O)([O-])[O-])[C@@H](O)[C@H]1O
- ACP (MNXM740696; seedM:cpd11493)
- phosphate (MNXM9; chebi:43474), HO4P, charge -2, SMILES [H]OP(=O)([O-])[O-]
- a 18-trans-cyclopropyl-37-methoxy-20,38-dimethyl-C60-meroacyl-[acp] (MNXM13060; metacycM:trans-18-CP-37-Mex-38-Me-C60-ACPs), C74H141N3O10PS*2, charge -1, SMILES [*]N[C@@H](COP(=O)([O-])OCC(C)(C)[C@@H](O)C(=O)NCCC(=O)NCCSC(=O)CCCCCCCCCCCCCCCCC[C@H]1C[C@@H]1C(C)CCCCCCCCCCCCCCCC(OC)C(C)CCCCCCCCCCCCCCCCCC)C([*])=O
- ATP (MNXM3; chebi:30616), C10H12N5O13P3, charge -4, SMILES NC1=NC=NC2=C1N=CN2[C@@H]1O[C@H](COP(=O)([O-])OP(=O)([O-])OP(=O)([O-])[O-])[C@@H](O)[C@H]1O
EC numbers: 2.3.1.86 (fatty-acyl-CoA synthase system)

The same reaction in each source database:
- ModelSEED rxn26650 (trans-methoxy-C60-meroacyl-[acp] synthetase; RXN1G-4141.c): ATP + a trans-methoxy-C60-meroacyl-[acp] = ADP + Phosphate + ACP + CPD1G-252
